NADPH Oxidases (NOX): An Overview from Discovery, Molecular Mechanisms to Physiology and Pathology
NADPH Oxidases (NOX): An Overview from Discovery, Molecular Mechanisms to Physiology and Pathology. Annelise Vermot, et al. Antioxidants (Basel). 2021 Jun;10(6):890. PMC8228183, F22

Examples of signaling pathways involving NOX1, 2, 4 and 5 in the regulation of the different tumorous stages. NOX1-derived superoxide, activated by thrombin, PDGF or Ang II, can affect cell differentiation via the p38 and ERK1/2 pathways, hypertrophy via p38-mediated Akt activation, cell migration via cSrc (Proto-oncogene tyrosine-protein kinase Src) activation and cell growth via ERK1/2 activation, subsequent activation of transcription factor Ets-1 and upregulation of cyclin D. NOX1 also downregulates the expression and activity of the antiangiogenic receptor PPARα, which is known to inhibit the NF-κB transcription factor and thus angiogenesis. NOX2, activated by TNFα, thrombin or NF-κB-induced ROS, promotes migration and angiogenesis via the Akt and cSrc pathways. NOX2-mediated regulation of angiogenesis also occurs via cadherin, p38 activation or regulation of ERK1/2 activation mediated by NOX4-derived H2O2. NOX2 also regulates cell growth via p38 activation or inhibition of ERK1/2 differentiation, and migration via the eiF4E (Eukaryotic translation initiation factor 4E) and pRB pathway. NOX4 expression and activity are promoted by TGF-β1 or Ang II. NOX5, whose superoxide production is activated by IL4 or PDGF, promotes cell growth and inflammation, respectively, through the JAK-2 / STAT3 and NF-κB signaling pathways. Inspired by [].

Possible Homo sapiens genes, matched automatically to the figure's text: NOX4, MMP2, EIF4E, NOX1, PPARA, PAK1, PDK1, IL4R, IL4, STAT3, JAK2, NOX5
